MNXR114301: 3-methyl-2-oxobutanoate dehydrogenase (2-methylpropanoyl-transferring)

Reaction: 2-(alpha-Hydroxypropyl)thiamine diphosphate (MNXM164098) + Enzyme N6-(lipoyl)lysine (MNXM741250) = Enzyme N6-(S-propyldihydrolipoyl)lysine (MNXM164758) + thiamine diphosphate (MNXM256)
Not balanced or not checked.
Compounds:
- 2-(alpha-Hydroxypropyl)thiamine diphosphate (MNXM164098; chebi:190398), C15H25N4O8P2S, charge 1, SMILES CCC(O)C1=[N+](CC2=CN=C(C)N=C2N)C(C)=C(CCOP(=O)(O)OP(=O)(O)O)S1
- Enzyme N6-(lipoyl)lysine (MNXM741250; keggC:C15972), C8H14NOS2*, charge 0, SMILES [*]NC(=O)CCCC[C@@H]1CCSS1
- Enzyme N6-(S-propyldihydrolipoyl)lysine (MNXM164758; keggC:C21018), C11H20NO2S2*, charge 0, SMILES [*]NC(=O)CCCC[C@@H](S)CCSC(=O)CC
- thiamine diphosphate (MNXM256; chebi:58937), C12H16N4O7P2S, charge -2, SMILES CC1=NC(N)=C(C[N+]2=CSC(CCOP(=O)([O-])OP(=O)([O-])[O-])=C2C)C=N1
EC numbers: 1.2.4.4 (3-methyl-2-oxobutanoate dehydrogenase (2-methylpropanoyl-transferring))

The same reaction in each source database:
- KEGG R10997: 2-(alpha-Hydroxypropyl)thiamine diphosphate + Enzyme N6-(lipoyl)lysine <=> Enzyme N6-(S-propyldihydrolipoyl)lysine + Thiamin diphosphate
